Myof (MGI:MGI:1919192)
GO-CAM causal activity model. Organism: Mus musculus.

Annotated activities:
- Myof acts causally upstream of or within glycerol metabolic process [PMID 24177035]
- Myof acts causally upstream of or within cellular response to heat (occurs in lens) [PMID 18755693]
- Myof acts causally upstream of or within T-tubule organization [PMID 24177035]
- Myof acts causally upstream of or within muscle cell development [PMID 24177035]